protein aggregates
Signalling relations curated in SPIKE. Organism: Homo sapiens.
aggregation of misfolded/damaged proteins

Member of: p62-protein aggregates (complex)
Upstream: SQSTM1 inhibits (-) protein aggregates by physical interaction. binds ubiquitinated protein aggregates and brings them to autophagosome for degradation [Tan 2007, PMID 18204306] [Seibenhener 2004, PMID 15340068]